EC 3.4.24.89: Pro-Pro endopeptidase (BRENDA)
Reaction: The enzyme catalyses the hydrolytic cleavage of peptide bonds between two proline residues
Class: Hydrolases > Acting on peptide bonds (peptidases) > Metalloendopeptidases
Synonyms: CD2830, CD630_28300, PPEP-1, Zmp1

Protein:
- zmp1 (Q183R7); Clostridioides difficile, Clostridioides difficile 630 [Hensbergen 2014, Cafardi 2013, Hensbergen 2015, Schacherl 2015]

Reaction and mechanism:
- The enzyme catalyses the hydrolytic cleavage of peptide bonds between two proline residues (preference for cleaving Pro-Pro bonds); Clostridioides difficile [Hensbergen 2014]

Natural substrates and products:
- adhesion molecule CD2831 + H2O -> ? (product: native CD2830, secreted by live cells, cleaves endogenous CD2831 and CD3246 molecules. Enzyme efficiently cleaves CD2831 between two prolines at all predicted cleavage sites); Clostridioides difficile [Hensbergen 2014]
- adhesion molecule CD3246 + H2O -> ? (product: native CD2830, secreted by live cells, cleaves endogenous CD2831 and CD3246 molecules); Clostridioides difficile [Hensbergen 2014]

Substrates and products:
- enzyme has a preference for cleaving Pro-Pro bonds. No substrates: different collagen types, casein and gelatin, heat shock protein 90alpha; Clostridioides difficile [Hensbergen 2014]
- isoform PPEP-1 has a preference for prolines surrounding the scissile bond. It exhibits a high preference for an asparagine at the P2 position and hydrophobic residues at the P3 position; Clostridioides difficile, Clostridioides difficile 630 [Hensbergen 2015]
- acetyl-EVNPPVPD + H2O -> acetyl-EVNP + PVPD; Clostridioides difficile, Clostridioides difficile 630 [Schacherl 2015]
- collagen binding protein CD2831 + H2O -> PAPPNTDEPIVNP + ? (product: the removal of the collagen binding protein CD2831 from cell surface is fully attributable to PPEP-1 activity); Clostridioides difficile, Clostridioides difficile 630 [Hensbergen 2015]
- Dabcyl-Lys-EVNPPPPD-EdansGlu + H2O -> Dabcyl-Lys-EVNP + PPPD-EdansGlu; Clostridioides difficile [Hensbergen 2014]
- Fibrinogen + H2O -> ? (in vitro assay, presence of Zn2+ required); Clostridioides difficile, Clostridioides difficile 630 [Cafardi 2013]
- fibrinogen beta-chain + H2O -> ? (almost complete digestion within 1 h); Clostridioides difficile, Clostridioides difficile 630 [Schacherl 2015]
- Fibronectin + H2O -> ? (in vitro assay, presence of Zn2+ required); Clostridioides difficile, Clostridioides difficile 630 [Cafardi 2013]
- Fibronectin + H2O -> ? (product: poor substrate); Clostridioides difficile, Clostridioides difficile 630 [Schacherl 2015]
- heat shock protein HSP90beta + H2O -> ? (product: cleavage between resiudue A702 and A703); Clostridioides difficile [Hensbergen 2014]
- IgA2 heavy chain + H2O -> ? (product: cleavage within the hinge region PVP-PPPPC); Clostridioides difficile [Hensbergen 2014]
- KAAEEPNAAVPDEIK + H2O -> KAAEEPNA + AVPDEIK (peptide based on the cleacage site of HSP90beta); Clostridioides difficile [Hensbergen 2014]
- LPXTG cell surface protein CD2831 + H2O -> ? (product: native CD2830, secreted by live cells, cleaves endogenous CD2831 and CD3246 molecules. Enzyme efficiently cleaves CD2831 between two prolines at all predicted cleavage sites); Clostridioides difficile [Hensbergen 2014]
- LPXTG cell surface protein CD3246 + H2O -> ? (product: native CD2830, secreted by live cells, cleaves endogenous CD2831 and CD3246 molecules); Clostridioides difficile [Hensbergen 2014]

Metals and ions:
- Cu2+ (partly substitutes for Zn2+); Clostridioides difficile [Cafardi 2013]
- Ni2+ (partly substitutes for Zn2+); Clostridioides difficile [Cafardi 2013]
- Zn2+; Clostridioides difficile [Schacherl 2015]
- Zn2+ (presence of bound Zn2+ in the protein); Clostridioides difficile [Hensbergen 2014]
- Zn2+ (required); Clostridioides difficile [Cafardi 2013]

Inhibitors (-):
- o-phenanthroline; Clostridioides difficile [Hensbergen 2014]

KM:
- 0.077 mM for Dabcyl-Lys-EVNPPPPD-EdansGlu (pH 7.4, 3°C); Clostridioides difficile [Hensbergen 2014]

kcat:
- 19 s-1 for Dabcyl-Lys-EVNPPPPD-EdansGlu (pH 7.4, 3°C); Clostridioides difficile [Hensbergen 2014]

Function:
- physiological function (an isoform PPEP-1 knockout strain strain has no growth defect in vitro. The knockout strain demonstrates higher affinity for collagen type I with attenuated virulence in hamsters); Clostridioides difficile [Hensbergen 2015]
- physiological function (enzyme destabilizes the fibronectin network produced by human fibroblast); Clostridioides difficile [Cafardi 2013]

Expression:
- in all Peptoclostridium difficile strains tested the cd2830 gene is present; Clostridioides difficile [Hensbergen 2014]

Localisation:
- extracellular; Clostridioides difficile [Hensbergen 2015, Schacherl 2015]

Source tissue:
- culture fluid; Clostridioides difficile [Cafardi 2013]

Variants:
- E143A (18% of wild-type activity); Clostridioides difficile [Schacherl 2015]
- E143A (mutant displays highly reduced activity on fibronectin, binding of Zn2+ is similar to wild-type); Clostridioides difficile [Cafardi 2013]
- E143A/Y178F (complete loss of activity); Clostridioides difficile [Schacherl 2015]
- H146A (complete loss of the ability to bind Zn2+, highly reduced activity on fibronectin); Clostridioides difficile [Cafardi 2013]
- Y178F (41% of wild-type activity); Clostridioides difficile [Schacherl 2015]

Crystal structure:
- crystal structures of Zmp1 in its unbound and peptide-bound forms. The structure analysis reveals a fold similar to Bacillus anthracis lethal factor. The structure consists of an upper N-terminal domain and a lower helical C-terminal domain with respect to the active-site helix aalpha4, which harbors two of the three zinc-binding residues His142 and His146 and the catalytic base Glu143 in the typical metalloprotease motif (H142E143TAH146); Clostridioides difficile [Schacherl 2015]

Cloning:
- expression in Escherichia coli; Clostridioides difficile [Hensbergen 2014]

Names used:
- CD2830; Clostridioides difficile [Hensbergen 2014]
- CD630_28300; Clostridioides difficile [Cafardi 2013]
- PPEP-1; Clostridioides difficile [Hensbergen 2015]
- Zmp1; Clostridioides difficile [Cafardi 2013, Schacherl 2015]

References:
[Hensbergen 2014] Hensbergen, P.; Klychnikov, O.; Bakker, D.; Van Winden, V.; Ras, N.; Kemp, A.; Cordfunke, R.; Dragan, I.; Deelder, A.; Kuijper, E.; Corver, J.; Drijfhout, J.; Van Leeuwen, H. A novel secreted metalloprotease (CD2830) from Clostridium difficile cleaves specific proline sequences in LPXTG cell surface Proteins (2014), Mol. Cell. Proteomics, 13, 1231-1244.
[Cafardi 2013] Cafardi, V.; Biagini, M.; Martinelli M.; Leuzzi, R.; Rubino, J.T.; Cantini, F.; Norais, N.; Scarselli, M.; Serruto, D.; Unnikrishnan, M. Identification of a novel zinc metalloprotease through a global analysis of Clostridium difficile extracellular proteins (2013), PLoS One, 8, e81306.
[Hensbergen 2015] Hensbergen, P.J.; Klychnikov, O.I.; Bakker, D.; Dragan, I., Kelly, M.L.; Minton, N.P.; Corver, J.; Kuijper, E.J.; Drijfhout, J.W.; van Leeuwen, H.C. Clostridium difficile secreted Pro-Pro endopeptidase PPEP-1 (ZMP1/CD2830) modulates adhesion through cleavage of the collagen binding protein CD2831 (2015), FEBS Lett., 589, 3952-3958.
[Schacherl 2015] Schacherl, M.; Pichlo, C.; Neundorf, I.; Baumann, U. Structural basis of proline-proline peptide bond specificity of the metalloprotease Zmp1 implicated in motility of Clostridium difficile (2015), Structure, 23, 1632-1642.